# Nucleoside permease nupX (nupX, b2161, UniProt P33021)

Organism: Escherichia coli K-12 MG1655
Location: Cell inner membrane; Multi-pass membrane protein
General function: Involved in nucleoside:sodium symporter activity
Specific function: Nucleoside transporter

## Metabolites
Adenosine; Cytidine; Deoxyadenosine; Deoxycytidine; Deoxyguanosine; Deoxyuridine; Guanosine; Ribothymidine; Thymidine; Uridine

## Gene Ontology
Component: cell part; membrane
Function: binding; nucleobase, nucleoside, nucleotide and nucleic acid transmembrane transporter activity; nucleoside binding; nucleoside transmembrane transporter activity; nucleoside:sodium symporter activity; substrate-specific transmembrane transporter activity; transmembrane transporter activity; transporter activity
Process: establishment of localization; transport

## References
PMID 9278503, PMID 15919996, PMID 16738553, PMID 11027694